MNXR206368: reaction in the MetaNetX namespace

Reaction: 1D-myo-inositol 1,4,5-trisphosphate + diglyceride = phosphatidylinositol 4,5-bisphosphate + H2O
Not balanced or not checked.
Compounds:
- 1D-myo-inositol 1,4,5-trisphosphate (MNXM1103971; chebi:203600), C6H9O15P3, charge -6, SMILES O=P([O-])([O-])O[C@@H]1[C@H](O)[C@H](O)[C@@H](OP(=O)([O-])[O-])[C@H](OP(=O)([O-])[O-])[C@H]1O
- diglyceride (MNXM1560580; vmhM:dag_hs), C47H68O5, charge 0, SMILES CCC=CCC=CCC=CCC=CCC=CCC=CCCC(=O)OCC(CO)OC(=O)CCC=CCC=CCC=CCC=CCC=CCC=CCC
- phosphatidylinositol 4,5-bisphosphate (MNXM1560694; vmhM:pail45p_hs), C44H74O19P3, charge -5, SMILES CCCCC/C=C/C/C=C/C/C=C/C/C=C/CCC(=O)O[C@H](COC(=O)CCCCCCCCCCCCCCC)COP(=O)([O-])O[C@H]1[C@H](O)[C@@H](O)[C@H](OP(=O)([O-])[O-])[C@@H](OP(=O)([O-])[O-])[C@@H]1O
- H2O (WATER; mnx:WATER), H2O, charge 0, SMILES [H]O[H]

The same reaction in each source database:
- VMH PI45PLC: Water + phosphatidylinositol 4,5-bisphosphate => h + diglyceride + 1D-myo-inositol 1,4,5-trisphosphate(6-)
- VMH PI45PLCn: Water + phosphatidylinositol 4,5-bisphosphate => h + diglyceride + 1D-myo-inositol 1,4,5-trisphosphate(6-)
